Organism: Pseudomonas aeruginosa PAO1
Location: Periplasmic
General function: sphingosine catabolic process, sphingosine catabolic process
Specific function: iron ion binding, electron carrier activity, heme binding

Protein: SphB (sphB, PA5328)